Pparg: innate immunity interactions
Curated in InnateDB. Organism: Mus musculus.

Cebpa interacts with Pparg (physical association; Pparg dna). unspecified method, PMID 9367890; chromatin immunoprecipitation assay, fibroblast, embryonic fibroblast cell line, PMID 16461934
Pparg interacts with Cebpb (physical association; Pparg dna). electrophoretic mobility supershift assay, fibroblast, embryonic fibroblast cell line, PMID 16461934; chromatin immunoprecipitation assay, fibroblast, embryonic fibroblast cell line, PMID 16461934
Pparg interacts with Cebpd (physical association; Pparg dna). unspecified method, PMID 9367890; chromatin immunoprecipitation assay, fibroblast, embryonic fibroblast cell line, PMID 16461934
Pparg interacts with Pik3r1 (physical association; Pik3r1 dna). chromatin immunoprecipitation array, fibroblast, embryonic fibroblast cell line, PMID 24859974